Text mining of the figure suggests these Homo sapiens genes: RHO, SRF, LPA, MAG, ECT
Text mining of the figure suggests these Mus musculus genes: Par1, Rho, Srf, ras, ac, Mag

Caption: Overview of the autotaxin-lysophosphatidic acid signaling pathway. ATX produces the lipid mediator and GPCR agonist lysophosphatidic acid (LPA) from abundantly available extracellular lysophosphatidylcholine (LPC). LPA signal through its six homologous receptors (LPAR1-6) that is binds to G proteins to activate downstream signaling pathways, including those involving Ras/Raf, RhoA, phosphoinositide 3-kinases, mitogen-activated protein kinases, and protein kinase B/mammalian target of rapamycin. The activated LPA-LPAR pathway participates in wound healing, embryonic development, vascular homeostasis, lymphocyte trafficking, cancer biology, stem cell physiology, and therapy resistance, etc.
Paper: Roles of Autotaxin/Autotaxin-Lysophosphatidic Acid Axis in the Initiation and Progression of Liver Cancer. Sha She, et al. Front Oncol. 2022;12:922945. PMC9236130, F1
Pathway figure: Autotaxin/Autotaxin-Lysophosphatidic Acid Axis in the Initiation and Progression of Liver Cancer
